MNXR170786: zeaxanthin 4-ketolase

Reaction: 2 AH2 + all-trans-adonixanthin + 2 O2 = 2 A + all-trans-(3S,3'S)-astaxanthin + 3 H2O
Not balanced or not checked.
Compounds:
- AH2 (MNXM1105763; chebi:17499), H4*, charge 0, SMILES [H][*]([H])([H])[H]
- all-trans-adonixanthin (MNXM3897; chebi:80217), C40H54O3, charge 0, SMILES CC1=C(/C=C/C(C)=C/C=C/C(C)=C/C=C/C=C(C)/C=C/C=C(C)/C=C/C2=C(C)C(=O)[C@@H](O)CC2(C)C)C(C)(C)C[C@H](O)C1
- O2 (MNXM735438; chebi:15379), O2, charge 0, SMILES O=O
- A (MNXM35; chebi:13193), H4*, charge 0, SMILES [H][*]([H])([H])[H]
- all-trans-(3S,3'S)-astaxanthin (MNXM4475; chebi:40968), C40H52O4, charge 0, SMILES CC1=C(/C=C/C(C)=C/C=C/C(C)=C/C=C/C=C(C)/C=C/C=C(C)/C=C/C2=C(C)C(=O)[C@@H](O)CC2(C)C)C(C)(C)C[C@H](O)C1=O
- H2O (WATER; mnx:WATER), H2O, charge 0, SMILES [H]O[H]
EC numbers: 1.14.99.64 (zeaxanthin 4-ketolase)

The same reaction in each source database:
- Rhea 56772: all-trans-adonixanthin + 2 AH2 + 2 O2 = all-trans-(3S,3'S)-astaxanthin + 2 A + 3 H2O
